Reaction: (S)-malate + pyruvate = (S)-lactate + oxaloacetate
Mass and charge balanced.
Compounds:
- (S)-malate (MNXM1107192; chebi:15589), C4H4O5, charge -2, SMILES O=C([O-])C[C@H](O)C(=O)[O-]
- pyruvate (MNXM23; chebi:15361), C3H3O3, charge -1, SMILES CC(=O)C(=O)[O-]
- (S)-lactate (MNXM1371363; chebi:16651), C3H5O3, charge -1, SMILES C[C@H](O)C(=O)[O-]
- oxaloacetate (MNXM46; chebi:16452), C4H2O5, charge -2, SMILES O=C([O-])CC(=O)C(=O)[O-]

The same reaction in each source database:
- KEGG: (S)-Lactate + Oxaloacetate <=> (S)-Malate + Pyruvate
- MetaCyc: (S)-lactate + oxaloacetate <=> pyruvate + (S)-malate
- Rhea: (S)-lactate + oxaloacetate = (S)-malate + pyruvate
- ModelSEED: Oxaloacetate + L-Lactate = Pyruvate + L-Malate

Names: (S)-lactate:oxaloacetate oxidoreductase; (S)-Lactate:oxaloacetate oxidoreductase; R01447; lactate-malate transhydrogenase; malate-lactate transhydrogenase; lactate--malate transhydrogenase
EC numbers: 1.1.99.7 (lactate--malate transhydrogenase)
Source identifiers: KEGG R01447, MetaCyc LACTATE-MALATE-TRANSHYDROGENASE-RXN, Rhea 10984, ModelSEED rxn01054
MetaNetX MNXR106997
